Curated chemical-gene interactions, Comparative Toxicogenomics Database (part 1 of 2)
Organism: Homo sapiens

The compound results in decreased expression of mRNA:
- CCDC144NL, CEMIP2, ERRFI1, FAM117A, LIPH, MXI1, MYO1E, RNF24, SMIM14, SRGAP3, TENT4B, TMCC3, YES1 (PMID 33770205)
- BAX, NFKB1 (PMID 26079942)
- CALML3-AS1 (PMID 39617259)

The compound results in increased expression of mRNA:
- AP5S1, JADE2, KLHL42, MEPCE, PYM1, TMEM250, TMEM87A, YARS2, ZBTB1, ZFX (PMID 33770205)
- HSPA5 (PMID 31022492)

The compound results in decreased expression of protein:
- DAXX, LIN28A, NANOG, PKM, POU5F1, SLC2A4 (PMID 39617259)
- SLC7A11, SND1 (PMID 37927237)
- H2AX (PMID 23363784)

The compound results in increased expression of protein:
- DDIT3, HSPA5 (PMID 20593179)
- HSP90B1 (PMID 31022492)

The compound analog results in decreased expression of protein:
- ITGB1, MMP13, MMP9 (PMID 27931795)

The compound results in decreased phosphorylation of protein:
- RPS6 (PMID 23363784)
- RPS6KB1 (PMID 16183647)
- STK11 (PMID 23041229)

The compound results in increased cleavage of protein:
- CASP3 (PMID 20593179)
- PARP1 (PMID 25246272)

The compound results in decreased susceptibility to protein:
- IL1B, TNF (PMID 21211511)

The compound analog affects the localization of protein:
- CHUK (PMID 27931795)

The compound results in decreased localization of protein:
- HTRA2 (PMID 23041229)

The compound results in decreased activity of protein:
- KCNH2 (PMID 12531891)

The compound results in increased prenylation of protein:
- MAP1LC3B (PMID 20593179)

The compound analog results in increased expression of protein:
- SERPINB5 (PMID 27931795)

The compound results in increased splicing of mRNA:
- XBP1 (PMID 35840659)

Interactions in context:
- A2M protein modified form results in increased uptake of the compound (PMID 25720493)
- HSPA5 protein affects the reaction [A2M protein modified form results in increased uptake of the compound] (PMID 25720493)
- the compound inhibits the reaction [ABCB1 protein results in increased export of Diazinon] (PMID 16221533)
- ADIPOQ protein modified form results in increased uptake of the compound (PMID 29991592)
- Indinavir inhibits the reaction [ADIPOQ protein modified form results in increased uptake of the compound] (PMID 29991592)
- [Sodium Azide co-treated with the compound] affects the cleavage of and affects the localization of APP protein (PMID 17405930)
- the compound inhibits the reaction [ginsenoside Re inhibits the reaction [Glucose results in increased expression of ATF6 mRNA]] (PMID 39798073)
- the compound inhibits the reaction [ginsenoside Re inhibits the reaction [Glucose results in increased expression of ATF6 protein]] (PMID 39798073)
- the compound affects the reaction [demycarosyl-3D-digitoxosylmithramycin SK affects the expression of ATG3 mRNA] (PMID 26079942)
- [demycarosyl-3D-digitoxosylmithramycin SK co-treated with the compound] results in increased expression of ATG4B mRNA (PMID 26079942)
- ATG7 protein inhibits the reaction [the compound results in increased cleavage of CASP3 protein] (PMID 20593179)
- ATG7 protein inhibits the reaction [the compound results in increased expression of DDIT3 protein] (PMID 20593179)
- ATG7 protein inhibits the reaction [the compound results in increased expression of HSPA5 protein] (PMID 20593179)
- ATG7 protein promotes the reaction [the compound results in increased prenylation of MAP1LC3B protein] (PMID 20593179)
- the compound inhibits the reaction [ginsenoside Re inhibits the reaction [Glucose results in increased expression of BAX protein]] (PMID 39798073)
- the compound promotes the reaction [Arsenic Trioxide results in increased localization of and results in increased activity of BAX protein] (PMID 23041229)
- the compound results in increased localization of and results in increased activity of BAX protein (PMID 23041229)
- the compound affects the reaction [demycarosyl-3D-digitoxosylmithramycin SK affects the expression of BCL2 mRNA] (PMID 26079942)
- the compound inhibits the reaction [ginsenoside Re inhibits the reaction [Glucose results in decreased expression of BCL2 protein]] (PMID 39798073)
- the compound promotes the reaction [Silybin results in decreased expression of BCL2 protein] (PMID 34053323)
- [bafilomycin A co-treated with the compound co-treated with demycarosyl-3D-digitoxosylmithramycin SK] results in decreased expression of BECN1 protein (PMID 26079942)
- [demycarosyl-3D-digitoxosylmithramycin SK co-treated with the compound] results in increased expression of BECN1 mRNA (PMID 26079942)
- the compound promotes the reaction [Arsenic Trioxide results in increased cleavage of and results in increased activity of BID protein] (PMID 23041229)
- the compound results in increased cleavage of and results in increased activity of BID protein (PMID 23041229)
- the compound inhibits the reaction [CALML3-AS1 results in increased expression of DAXX protein] (PMID 39617259)
- the compound inhibits the reaction [CALML3-AS1 results in increased expression of LIN28A protein] (PMID 39617259)
- the compound inhibits the reaction [CALML3-AS1 results in increased expression of NANOG protein] (PMID 39617259)
- the compound inhibits the reaction [CALML3-AS1 results in increased expression of PKM protein] (PMID 39617259)
- the compound inhibits the reaction [CALML3-AS1 results in increased expression of POU5F1 protein] (PMID 39617259)
- the compound inhibits the reaction [CALML3-AS1 results in increased expression of SLC2A4 protein] (PMID 39617259)
- the compound affects the reaction [TXNIP protein affects the reaction [Glycation End Products, Advanced results in increased activity of CASP3 protein]] (PMID 37632267)
- the compound inhibits the reaction [ginsenoside Re inhibits the reaction [Glucose results in increased cleavage of CASP3 protein]] (PMID 39798073)
- the compound promotes the reaction [Arsenic Trioxide results in increased cleavage of and results in increased activity of CASP3 protein] (PMID 23041229)
- the compound promotes the reaction [Silybin results in decreased expression of and results in increased cleavage of CASP3 protein] (PMID 34053323)
- the compound results in increased cleavage of and results in increased activity of CASP3 protein (PMID 23041229)
- [the compound co-treated with Cisplatin] results in increased activity of CASP9 protein (PMID 20138251)
- the compound promotes the reaction [Arsenic Trioxide results in increased cleavage of and results in increased activity of CASP9 protein] (PMID 23041229)
- the compound results in increased cleavage of and results in increased activity of CASP9 protein (PMID 23041229)
- the compound inhibits the reaction [sodium arsenite results in increased expression of CCND1 protein] (PMID 38977090)
- the compound inhibits the reaction [4,6-dimorpholino-N-(4-nitrophenyl)-1,3,5-triazin-2-amine promotes the reaction [sodium arsenite results in decreased expression of CDH1 protein]] (PMID 38977090)
- the compound inhibits the reaction [roxadustat promotes the reaction [sodium arsenite results in decreased expression of CDH1 protein]] (PMID 38977090)
- the compound inhibits the reaction [sodium arsenite results in decreased expression of CDH1 protein] (PMID 38977090)
- [demycarosyl-3D-digitoxosylmithramycin SK co-treated with the compound] results in increased expression of CDKN1A mRNA (PMID 26079942)
- the compound inhibits the reaction [Carbonyl Cyanide m-Chlorophenyl Hydrazone results in decreased expression of COX4 protein] (PMID 34481905)
- the compound inhibits the reaction [HMGA2 protein results in decreased expression of COX4 protein] (PMID 34481905)
- the compound inhibits the reaction [CTSLP8 protein results in decreased susceptibility to Cisplatin] (PMID 34510316)
- the compound inhibits the reaction [CTSLP8 protein results in increased chemical synthesis of Lactic Acid] (PMID 34510316)
- the compound inhibits the reaction [ginsenoside Re inhibits the reaction [Glucose results in increased expression of DDIT3 mRNA]] (PMID 39798073)
- Mannose inhibits the reaction [the compound results in increased expression of DDIT3 protein] (PMID 20593179)
- AICA ribonucleotide inhibits the reaction [EGFR protein results in increased import of the compound] (PMID 19625624)
- EGFR protein mutant form results in increased import of the compound (PMID 19625624)
- the compound inhibits the reaction [ginsenoside Re inhibits the reaction [Glucose results in increased phosphorylation of EIF2AK3 protein]] (PMID 39798073)
- the compound results in decreased phosphorylation of and results in increased expression of EIF4EBP1 protein (PMID 23363784)
- [the compound co-treated with Quercetin] results in increased ubiquitination of ERBB2 protein (PMID 18655187)
- the compound inhibits the reaction [Quercetin promotes the reaction [ERBB2 protein binds to HSP90AA1 protein]] (PMID 18655187)
- the compound inhibits the reaction [ginsenoside Re inhibits the reaction [Glucose results in increased phosphorylation of ERN1 protein]] (PMID 39798073)
- Calcium inhibits the reaction [FXYD2 protein results in increased transport of the compound] (PMID 11533133)
- FXYD2 protein results in increased transport of the compound (PMID 11533133)
- the compound inhibits the reaction [G3BP1 protein results in increased abundance of Lactic Acid] (PMID 35945655)
- the compound inhibits the reaction [G3BP1 protein results in increased expression of HK2 protein] (PMID 35945655)
- the compound inhibits the reaction [G3BP1 protein results in increased expression of LDHA protein] (PMID 35945655)
- the compound inhibits the reaction [G3BP1 protein results in increased expression of PKM protein] (PMID 35945655)
- the compound inhibits the reaction [G3BP1 protein results in increased uptake of Glucose] (PMID 35945655)
- the compound inhibits the reaction [ginsenoside Re inhibits the reaction [Glucose results in increased expression of GADD45G protein]] (PMID 39798073)
- the compound inhibits the reaction [Arsenic Trioxide results in increased phosphorylation of GSK3B protein] (PMID 25246272)
- the compound inhibits the reaction [Fenretinide results in increased phosphorylation of GSK3B protein] (PMID 25246272)
- the compound inhibits the reaction [[Cadmium Chloride results in increased abundance of Cadmium] which results in increased expression of HK2 protein] (PMID 34481905)
- the compound inhibits the reaction [HMGA2 protein results in increased expression of HK2 protein] (PMID 34481905)
- the compound results in decreased expression of and results in decreased activity of HK2 protein (PMID 32619556)
- [Lactic Acid co-treated with the compound] inhibits the reaction [[Cadmium Chloride results in increased abundance of Cadmium] which results in increased expression of HK2 protein] (PMID 36336208)
- the compound inhibits the reaction [HMGA2 protein results in decreased expression of ND1 protein] (PMID 34481905)
- the compound inhibits the reaction [HMGA2 protein results in increased expression of MMP2 protein] (PMID 34481905)
- the compound inhibits the reaction [HMGA2 protein results in increased expression of MMP9 protein] (PMID 34481905)
- the compound inhibits the reaction [Arsenic Trioxide results in increased expression of HMOX1 protein] (PMID 25246272)
- the compound inhibits the reaction [Fenretinide results in increased expression of HMOX1 protein] (PMID 25246272)
- 4-Quinolones analog inhibits the reaction [the compound results in increased expression of HSP90B1 protein] (PMID 31022492)
- 4-Quinolones analog inhibits the reaction [the compound results in increased expression of HSPA5 mRNA] (PMID 31022492)
- 4-Quinolones analog inhibits the reaction [the compound results in increased expression of HSPA5 protein] (PMID 31022492)
- HSPA5 protein affects the reaction [INS protein results in increased uptake of the compound] (PMID 25720493)
- Mannose inhibits the reaction [the compound results in increased expression of HSPA5 protein] (PMID 20593179)
- Oxygen deficiency inhibits the reaction [the compound results in increased expression of HSPA5 protein] (PMID 20593179)
- the compound promotes the reaction [Arsenic Trioxide results in decreased localization of HTRA2 protein] (PMID 23041229)
- the compound results in increased phosphorylation of and results in increased activity of IGF1R protein (PMID 23041229)
- the compound inhibits the reaction [IL1B protein results in increased expression of MMP13 protein] (PMID 21211511)
- 3,3',4,5'-tetrahydroxystilbene inhibits the reaction [Palmitic Acid inhibits the reaction [INS protein results in increased uptake of the compound]] (PMID 25815690)
- 4-phenylbutyric acid inhibits the reaction [Glucosamine inhibits the reaction [INS results in increased uptake of the compound]] (PMID 20165829)
- Glucosamine inhibits the reaction [INS results in increased uptake of the compound] (PMID 20165829)
- GW 7647 promotes the reaction [INS protein results in increased uptake of the compound] (PMID 21324916)
- INS protein results in increased uptake of the compound (PMID 16483873, 21324916, 25720493)
- INS results in increased uptake of the compound (PMID 20165829)
- Palmitates inhibits the reaction [INS protein results in increased uptake of the compound] (PMID 30213948)
- Palmitic Acid inhibits the reaction [INS protein results in increased uptake of the compound] (PMID 25815690)
- SLC2A1 protein inhibits the reaction [INS protein results in increased uptake of the compound] (PMID 2173694)
- tin protoporphyrin IX inhibits the reaction [3,3',4,5'-tetrahydroxystilbene inhibits the reaction [Palmitic Acid inhibits the reaction [INS protein results in increased uptake of the compound]]] (PMID 25815690)
- TNF protein inhibits the reaction [INS protein results in increased uptake of the compound] (PMID 16483873)
- Troglitazone inhibits the reaction [TNF protein inhibits the reaction [INS protein results in increased uptake of the compound]] (PMID 16483873)
- ursodoxicoltaurine inhibits the reaction [Glucosamine inhibits the reaction [INS results in increased uptake of the compound]] (PMID 20165829)
- [the compound co-treated with Glucose deficiency] results in decreased activity of KCNH2 protein (PMID 12531891)
- the compound inhibits the reaction [Glucose results in decreased activity of KCNH2 protein] (PMID 12531891)
- the compound promotes the reaction [Glucose deficiency results in decreased activity of KCNH2 protein] (PMID 12531891)
- Pyruvic Acid inhibits the reaction [[the compound co-treated with Glucose deficiency] results in decreased activity of KCNH2 protein] (PMID 12531891)
- the compound affects the reaction [demycarosyl-3D-digitoxosylmithramycin SK affects the expression of MAP1LC3A mRNA] (PMID 26079942)
- Mannose inhibits the reaction [the compound results in increased prenylation of MAP1LC3B protein] (PMID 20593179)
- Oxygen deficiency inhibits the reaction [the compound results in increased prenylation of MAP1LC3B protein] (PMID 20593179)
- Arsenic Trioxide inhibits the reaction [the compound results in increased phosphorylation of and results in increased activity of MAPK1 protein] (PMID 23041229)
- the compound results in increased phosphorylation of and results in increased activity of MAPK1 protein (PMID 23041229)
- PQ 401 inhibits the reaction [the compound results in increased phosphorylation of and results in increased activity of MAPK1 protein] (PMID 23041229)
- U 0126 inhibits the reaction [the compound results in increased phosphorylation of and results in increased activity of MAPK1 protein] (PMID 23041229)
- Arsenic Trioxide inhibits the reaction [the compound results in increased phosphorylation of and results in increased activity of MAPK3 protein] (PMID 23041229)
- the compound results in increased phosphorylation of and results in increased activity of MAPK3 protein (PMID 23041229)
- PQ 401 inhibits the reaction [the compound results in increased phosphorylation of and results in increased activity of MAPK3 protein] (PMID 23041229)
- U 0126 inhibits the reaction [the compound results in increased phosphorylation of and results in increased activity of MAPK3 protein] (PMID 23041229)
- the compound inhibits the reaction [TNF protein results in increased expression of MMP13 protein] (PMID 21211511)
- the compound inhibits the reaction [[Cadmium Chloride results in increased abundance of Cadmium] which results in increased expression of MMP2 protein] (PMID 34481905)
- the compound inhibits the reaction [[Cadmium Chloride results in increased abundance of Cadmium] which results in increased expression of MMP9 protein] (PMID 34481905)
- the compound results in decreased phosphorylation of and results in increased expression of MTOR protein (PMID 23363784)
- the compound results in increased phosphorylation of and results in increased activity of MTOR protein (PMID 23041229)
- the compound inhibits the reaction [Carbonyl Cyanide m-Chlorophenyl Hydrazone results in decreased expression of ND1 protein] (PMID 34481905)
- [demycarosyl-3D-digitoxosylmithramycin SK co-treated with the compound] affects the expression of NFKB1 mRNA (PMID 26079942)
- the compound promotes the reaction [STO 609 inhibits the reaction [Histamine results in increased phosphorylation of NOS2 protein]] (PMID 21145922)
- the compound inhibits the reaction [Arsenic Trioxide results in increased cleavage of PARP1 protein] (PMID 25246272)
- the compound inhibits the reaction [Fenretinide results in increased cleavage of PARP1 protein] (PMID 25246272)
- the compound promotes the reaction [Silybin results in increased cleavage of PARP1 protein] (PMID 34053323)
- the compound inhibits the reaction [4,6-dimorpholino-N-(4-nitrophenyl)-1,3,5-triazin-2-amine promotes the reaction [sodium arsenite results in increased expression of PCNA protein]] (PMID 38977090)
- the compound inhibits the reaction [roxadustat promotes the reaction [sodium arsenite results in increased expression of PCNA protein]] (PMID 38977090)
- the compound inhibits the reaction [sodium arsenite results in increased expression of PCNA protein] (PMID 38977090)
- the compound results in increased phosphorylation of and results in increased activity of RPS6KB1 protein (PMID 23041229)
- oxophenylarsine inhibits the reaction [the compound results in decreased phosphorylation of RPS6KB1 protein] (PMID 16183647)
- [Lactic Acid co-treated with the compound] promotes the reaction [[Cadmium Chloride results in increased abundance of Cadmium] which results in increased expression of SLC16A1 protein] (PMID 36336208)
- [the compound results in increased abundance of Glucose] which affects the localization of SLC2A1 protein (PMID 31398423)
- SLC2A1 protein results in increased uptake of the compound (PMID 2173694)
- [sodium arsenite results in increased abundance of Arsenic] inhibits the reaction [[the compound results in increased abundance of Glucose] which affects the localization of SLC2A1 protein] (PMID 31398423)
- Cytochalasin B inhibits the reaction [SLC2A2 protein results in increased transport of the compound] (PMID 8457197)
- Fructose inhibits the reaction [SLC2A2 protein results in increased transport of the compound] (PMID 8457197)
- Glucose inhibits the reaction [SLC2A2 protein results in increased transport of the compound] (PMID 8457197)
- Maltose inhibits the reaction [SLC2A2 protein results in increased transport of the compound] (PMID 8457197)
- SLC2A2 protein results in increased transport of the compound (PMID 8457197)
- Cytochalasin B inhibits the reaction [SLC2A3 protein results in increased transport of the compound] (PMID 8457197)
- Galactose inhibits the reaction [SLC2A3 protein results in increased transport of the compound] (PMID 8457197)
- Glucose inhibits the reaction [SLC2A3 protein results in increased transport of the compound] (PMID 8457197)
- Maltose inhibits the reaction [SLC2A3 protein results in increased transport of the compound] (PMID 8457197)
- SLC2A3 protein results in increased transport of the compound (PMID 8457197)
- the compound inhibits the reaction [4,6-dimorpholino-N-(4-nitrophenyl)-1,3,5-triazin-2-amine promotes the reaction [sodium arsenite results in increased expression of SNAI1 protein]] (PMID 38977090)
- the compound inhibits the reaction [roxadustat promotes the reaction [sodium arsenite results in increased expression of SNAI1 protein]] (PMID 38977090)
- the compound inhibits the reaction [sodium arsenite results in increased expression of SNAI1 protein] (PMID 38977090)
- the compound affects the reaction [SNHG1 protein results in decreased susceptibility to Sorafenib] (PMID 37927237)
- the compound inhibits the reaction [manganese chloride results in increased expression of SOD2 mRNA] (PMID 10328827)
- the compound inhibits the reaction [manganese chloride results in increased expression of SOD2 protein] (PMID 10328827)
- [bafilomycin A co-treated with the compound] affects the expression of SQSTM1 protein (PMID 26079942)
- [bafilomycin A co-treated with the compound co-treated with demycarosyl-3D-digitoxosylmithramycin SK] affects the expression of SQSTM1 protein (PMID 26079942)
- the compound inhibits the reaction [demycarosyl-3D-digitoxosylmithramycin SK results in decreased expression of SQSTM1 mRNA] (PMID 26079942)
- the compound promotes the reaction [demycarosyl-3D-digitoxosylmithramycin SK results in decreased expression of SQSTM1 mRNA] (PMID 26079942)
- [the compound co-treated with demycarosyl-3D-digitoxosylmithramycin SK] results in increased expression of TP53 mRNA (PMID 26079942)
- the compound promotes the reaction [demycarosyl-3D-digitoxosylmithramycin SK results in increased expression of TP53 mRNA] (PMID 26079942)
- TP53 protein inhibits the reaction [the compound results in decreased abundance of Adenosine Triphosphate] (PMID 21042727)
- the compound inhibits the reaction [4,6-dimorpholino-N-(4-nitrophenyl)-1,3,5-triazin-2-amine promotes the reaction [sodium arsenite results in increased expression of TWIST1 protein]] (PMID 38977090)
- the compound inhibits the reaction [roxadustat promotes the reaction [sodium arsenite results in increased expression of TWIST1 protein]] (PMID 38977090)
- the compound inhibits the reaction [sodium arsenite results in increased expression of TWIST1 protein] (PMID 38977090)
- the compound inhibits the reaction [4,6-dimorpholino-N-(4-nitrophenyl)-1,3,5-triazin-2-amine promotes the reaction [sodium arsenite results in increased expression of VIM protein]] (PMID 38977090)
- the compound inhibits the reaction [roxadustat promotes the reaction [sodium arsenite results in increased expression of VIM protein]] (PMID 38977090)
- the compound inhibits the reaction [sodium arsenite results in increased expression of VIM protein] (PMID 38977090)
- toxoflavin inhibits the reaction [the compound results in increased splicing of XBP1 mRNA] (PMID 35840659)
- [Arsenic Trioxide co-treated with the compound] results in decreased expression of XIAP protein (PMID 23041229)

Effects on cell and tissue processes:
- the compound affects the reaction [TXNIP protein affects the reaction [Glycation End Products, Advanced results in increased apoptotic process]], in Nucleus Pulposus, Cells, Cultured (PMID 37632267)
- [the compound co-treated with Cisplatin] results in increased apoptotic process, in Ovary, Cell Line, Tumor (PMID 20138251)
- the compound inhibits the reaction [ginsenoside Re inhibits the reaction [Glucose results in increased apoptotic process]], in Trophoblasts, Cell Line, Transformed (PMID 39798073)
- the compound affects ATP biosynthetic process, in Prostate, Cell Line, Tumor, Intracellular Space (PMID 32619556)
- [the compound affects ATP biosynthetic process] which results in decreased abundance of Adenosine Triphosphate, in Prostate, Cell Line, Tumor, Intracellular Space (PMID 32619556)
- [4-Quinolones analog co-treated with the compound] results in increased ATP metabolic process, in Mammary Glands, Human, Cell Line, Tumor (PMID 31022492)

Compound: Deoxyglucose (MeSH D003847)
